# SAH_riboswitch - Comamonadaceae

Organism: Comamonadaceae
Source: RegPrecise 3
Regulator type: RNA regulatory element
Genomes: Acidovorax sp. JS42 (4 genes); Polaromonas sp. JS666 (4 genes); Rhodoferax ferrireducens DSM 15236 (4 genes); Polaromonas naphthalenivorans CJ2 (4 genes); Verminephrobacter eiseniae EF01-2 (3 genes); Leptothrix cholodnii SP-6 (4 genes); Acidovorax avenae subsp. citrulli AAC00-1 (4 genes); Delftia acidovorans SPH-1 (4 genes); Comamonas testosteroni KF-1 (4 genes); Methylibium petroleiphilum PM1 (4 genes); Variovorax paradoxus S110 (4 genes)

Regulated gene orthologs, most conserved first:
- ahcY (Adenosylhomocysteinase (EC 3.3.1.1)): 11 of 11 genomes (Ajs_0618, Bpro_4132, Rfer_0652, Pnap_0489, Veis_0656, Lcho_0119, Aave_4060, Daci_5919, CtesDRAFT_4458, Mpe_A3286, Vapar_4683)
- COG1189 (S-adenosyl-L-methionine-dependent ribosomal RNA methyltransferase): 11 of 11 genomes (Ajs_0619, Bpro_4131, Rfer_0653, Pnap_0490, Veis_0655, Lcho_0118, Aave_4059, Daci_5918, CtesDRAFT_4459, Mpe_A3287, Vapar_4682)
- metF (5,10-methylenetetrahydrofolate reductase (EC 1.5.1.20)): 11 of 11 genomes (Ajs_0620, Bpro_4130, Rfer_0654, Pnap_0491, Veis_0654, Lcho_0117, Aave_4058, Daci_5917, CtesDRAFT_4460, Mpe_A3288, Vapar_4681)
- metH (5-methyltetrahydrofolate--homocysteine methyltransferase (EC 2.1.1.13)): 10 of 11 genomes (Ajs_0147, Bpro_0174, Rfer_0466, Pnap_0117, Lcho_3270, Aave_0214, Daci_0232, CtesDRAFT_4006, Mpe_A0168, Vapar_0171)

Biological process: Methionine metabolism
Effector: S-adenosylhomocysteine
Regulator family: RF01057
